Pathway: coenzyme A biosynthesis
Organism: Exiguobacterium artemiae (strain DSM 17290 / CCUG 55495 / CIP 109462 / JCM 13490 / 255-15) (Exiguobacterium sibiricum)

Class: Cofactor biosynthesis

Sub-pathway: CoA from (R)-pantothenate
Step 1 of 5: Type III pantothenate kinase, gene coaX (Exig_0053), UniProt B1YGQ7, EC 2.7.1.33
  (R)-pantothenate + ATP = (R)-4'-phosphopantothenate + ADP + H(+) [RHEA:16373]
  Cofactors: NH4(+), K(+)
  Location: Cytoplasm
  Evidence for the pathway: by sequence model
Step 4 of 5: Phosphopantetheine adenylyltransferase, gene coaD (Exig_1975), UniProt B1YIV1, EC 2.7.7.3
  (R)-4'-phosphopantetheine + ATP + H(+) = 3'-dephospho-CoA + diphosphate [RHEA:19801]
  Cofactors: Mg(2+)
  Location: Cytoplasm
  Evidence for the pathway: by sequence model
